Ortholog: guanylyltransferase TglT toxin
KEGG ortholog K28188
Symbol: tglT

Functional classification:
KEGG Orthology (KO) > Brite Hierarchies > Protein families: signaling and cellular processes > Prokaryotic defense system
Prokaryotic defense system > Toxin-antitoxin system (TA system) > Type VII TA system > TglT-TakA

Genes in model organisms:
Mycobacterium tuberculosis H37Rv: Rv1045

References:
Yu X et al. Characterization of a toxin-antitoxin system in Mycobacterium tuberculosis suggests neutralization by phosphorylation as the antitoxicity mechanism. Commun Biol 3:216 (2020) doi:10.1038/s42003-020-0941-1
